Regulated operon: ydbA
Organism: Bacillus subtilis 168
Source: DBTBS 4.1

Genes
Genes Synonyms Direction Genome position Function COG ID
ydbA
+ 493559..494377

 

Operon evidence: primer extension of downstream gsiB gene
Reference: Mueller JP, et al. (1992)

Promoters

No Data

Terminator

Terminator sequence Absolute position Position from stop codon Free energy [kcal/mol] Downstream of
AGAAAGCAGACGGACACCGCGATCCGCCTGCTTTTTTTAGTGGAAA
     >>>>>>>>>        <<<<<<<<<
494384..494409
7..32
-11.5
ydbA
